Adipocytokines and Hepatic Fibrosis
Adipocytokines and Hepatic Fibrosis. Neeraj K. Saxena, et al. Trends Endocrinol Metab. 2015 Mar;26(3):153-161. PMC4718075, F2

The profibrogenic role of leptin requires leptin-signaling via activation of the long form of leptin receptor (Ob-Rb) and the downstream Jak/Stat pathway. Conversely, adiponectin inhibits leptin signaling via activating protein tyrosine phosphate 1B (PTP1B) and suppressors of cytokine 3 (SOCS3), via the AdipoR2. Adiponectin opposes leptin signaling during the perpetuation stage of liver fibrosis by down regulating tissue inhibitor of metalloproteinase I (TIMP-1) expression and activity, along with concomitant increases in both transcriptional activation of matrix metalloproteinase 1 (MMP-1) and MMP-1 protease activity.

Possible Homo sapiens genes, matched automatically to the figure's text: JAK2, APPL1, SOCS3, STAT3
